2'-deoxymugineic acid,2-oxoglutarate:oxygen oxidoreductase (3-hydroxylating)
KEGG reaction R07187

Equation:
2'-Deoxymugineic acid + 2-Oxoglutarate + Oxygen <=> 3-Epihydroxy-2'-deoxymugineic acid + Succinate + CO2

Compounds:
  Oxygen (C00007, O2)
  CO2 (C00011, CO2)
  2-Oxoglutarate (C00026, C5H6O5)
  Succinate (C00042, C4H6O4)
  2'-Deoxymugineic acid (C15485, C12H20N2O7)
  3-Epihydroxy-2'-deoxymugineic acid (C15502, C12H20N2O8)

Substrate-product pairs:
  2'-Deoxymugineic acid / 3-Epihydroxy-2'-deoxymugineic acid (RC00661)

Pathways:
  Biosynthesis of various plant secondary metabolites (map00999)
  Metabolic pathways (map01100)
  Biosynthesis of secondary metabolites (map01110)

Modules:
  Mugineic acid biosynthesis, methionine => 3-epihydroxymugineic acid (M00953)

Enzymes:
  mugineic-acid 3-dioxygenase (EC 1.14.11.25)

Orthologs:
  2'-deoxymugineic-acid 2'-dioxygenase / mugineic-acid 3-dioxygenase (IDS3_2, K18054)

Cross-references:
  RHEA: 20068
